Type: protein
Organism: Homo sapiens

Targets:
1. [this protein] up-regulates CDP-diacylglycerol(2-) (small molecule) by chemical modification. PMID 25375833
2. [this protein] down-regulates the quantity of phosphatidic acid (small molecule) by chemical modification. PMID 25375833

Regulator: CDS2
Identifier: O95674
Protein name: Phosphatidate cytidylyltransferase 2